A lipid-related gene of Mus musculus (LIPID MAPS Proteome Database).

Function: Phosphatidylinositol transfer proteins mediate the monomeric transport of lipids by shielding a lipid from the aqueous environment and binding the lipid in a hydrophobic cavity. Able to transfer phosphatidylinositol in vitro. Isoform 2 specifically binds to phosphatidylinositol but not to other phospholipids and may play a role in the phosphoinositide-mediated signaling in the neural development. {ECO:0000269 PubMed:12562526}.
Similarity: Belongs to the PtdIns transfer protein family. PI transfer class IIB subfamily. {ECO:0000305}.
Subcellular Location: Isoform 1: Cytoplasm.
Subcellular Location: Isoform 2: Cytoplasm. Nucleus.
Tissue Specificity: Isoform 1 is widely expressed. Isoform 2 is weakly expressed. In brain, isoform 2 is weakly expressed and is rather confined to the embryonic stage. In contrast, isoform 1 is widely expressed in brain, with expression in the gray matters of pre- and postnatal brains. {ECO:0000269 PubMed:12562526}.
GO function: lipid binding (IEA); phosphatidylinositol transporter activity (ISS)
GO process: signal transduction (ISS)
GO component: cytoplasm (ISS); nucleus (IEA)
Domains: Phosphatidylinositol transfer protein; START-like domain

This is Pitpnc1, phosphatidylinositol transfer protein, cytoplasmic 1 (Mus musculus).